Relations of Homo sapiens ATP5MC1P6 in Comparative Toxicogenomics Database, through Pathway Commons

ATP5MC1P6 is affected by sodium arsenite [PMID 34032870].